alpha,alpha-trehalose synthase
EC 2.4.1.245
Class: Transferases > Glycosyltransferases > Hexosyltransferases
Systematic name: NDP-alpha-D-glucose:D-glucose 1-alpha-D-glucosyltransferase
Also called: trehalose synthase; trehalose synthetase; UDP-glucose:glucose 1-glucosyltransferase; TreT; PhGT; ADP-glucose:D-glucose 1-alpha-D-glucosyltransferase

Reaction
- NDP-alpha-D-glucose + D-glucose = alpha,alpha-trehalose + NDP

Reactions in KEGG
- ADP-glucose + D-Glucose <=> alpha,alpha-Trehalose + ADP (R08946)
- NDP-glucose + D-Glucose <=> alpha,alpha-Trehalose + NDP (R10525)
- UDP-glucose + D-Glucose <=> alpha,alpha-Trehalose + UDP (R11306)

Substrates
- NDP-alpha-D-glucose; D-glucose

Products
- alpha,alpha-trehalose; NDP

Pathways
- Starch and sucrose metabolism (map00500)
- Metabolic pathways (map01100)

Comment
- Requires Mg2+ for maximal activity [1]. The enzyme-catalysed reaction is reversible [1]. In the reverse direction to that shown above, the enzyme is specific for alpha,alpha-trehalose as substrate, as it cannot use alpha- or beta-paranitrophenyl glucosides, maltose, sucrose, lactose or cellobiose [1]. While the enzymes from the thermophilic bacterium Rubrobacter xylanophilus and the hyperthermophilic archaeon Pyrococcus horikoshii can use ADP-, UDP- and GDP-alpha-D-glucose to the same extent [2,3], that from the hyperthermophilic archaeon Thermococcus litoralis has a marked preference for ADP-alpha-D-glucose [1] and that from the hyperthermophilic archaeon Thermoproteus tenax has a marked preference for UDP-alpha-D-glucose [4].

Orthologs
- trehalose synthase (treT, K13057)

History
- EC 2.4.1.245 created 2008, modified 2013

References
- Qu Q et al. TreT, a novel trehalose glycosyltransferring synthase of the hyperthermophilic archaeon Thermococcus litoralis. J Biol Chem 279:47890-7 (2004) PMID:15364950
- Ryu SI et al. A novel trehalose-synthesizing glycosyltransferase from Pyrococcus horikoshii: molecular cloning and characterization. Biochem Biophys Res Commun 329:429-36 (2005) PMID:15737605
- Nobre A et al. A unique combination of genetic systems for the synthesis of trehalose in Rubrobacter xylanophilus: properties of a rare actinobacterial TreT. J Bacteriol 190:7939-46 (2008) PMID:18835983
- Kouril T et al. A novel trehalose synthesizing pathway in the hyperthermophilic Crenarchaeon Thermoproteus tenax: the unidirectional TreT pathway. Arch Microbiol 190:355-69 (2008) PMID:18483808
